Butyrates
Sus scrofa, Comparative Toxicogenomics Database, MeSH D002087

Effects on cell and tissue processes:
- [bisphenol A affects short-chain fatty acid metabolic process] which results in decreased abundance of Butyrates, in Cecum (PMID 38154151)
- Glutamine inhibits the reaction [[bisphenol A affects short-chain fatty acid metabolic process] which results in decreased abundance of Butyrates], in Cecum (PMID 38154151)
